MNXR159093: Glucuronidated bile acid excretion (LCA-3G)

Reaction: Lithocholic acid-3glucuronide, CDCA-3G (MNXM1093268) [side 1] + H(+) (MNXM1) [side 2] + ADP (MNXM40333) [side 2] + phosphate (MNXM9) [side 2] = Lithocholic acid-3glucuronide, CDCA-3G (MNXM1093268) [side 2] + ATP (MNXM3) [side 2] + H2O (WATER) [side 2]
Mass and charge balanced. Transport between compartments.

The same reaction in each source database:
- BiGG LCA3Gte (Glucuronidated bile acid excretion (LCA-3G)): ADP C10H12N5O10P2 [cytosol] + H+ [cytosol] + Phosphate [cytosol] + Lithocholic acid-3glucuronide, CDCA-3G [extracellular] = ATP C10H12N5O13P3 [cytosol] + H2O H2O [cytosol] + Lithocholic acid-3glucuronide, CDCA-3G [cytosol]
